Crosstalk between YAP signaling pathway and both TEAD and TGFB pathways
Hippo/YAP Signaling Pathway: A Promising Therapeutic Target in Bone Paediatric Cancers?. Sarah Morice, et al. Cancers (Basel). 2020 Mar;12(3):645. PMC7139637, F3

Crosstalk between YAP signaling pathway and both TEAD and TGF-β pathways. When the Hippo signaling pathway is inactive, MST1/2 (mammalian STE20-like kinase 1/2) activates LATS1/2 (large tumor suppressor 1/2) proteins. LATS1/2 then phosphorylates YAP (yes-associated protein) which is retained in the cytoplasm or is degraded by the proteasome. When the Hippo signaling pathway is inactive, YAP is not phosphorylated and translocates to the nucleus where it can exert its transcriptional activity by binding to TEAD (transcriptional enhanced associate domain). YAP regulates the expression of specific targets involved in the cellular proliferation and thus in the primary tumor growth.

Possible Homo sapiens genes, matched automatically to the figure's text: TBR1, SMAD2, SMAD3, MST1, SMAD7, LATS1, LATS2, SMAD4
